MNXR164005: phosphatidyl-myo-inositol dimannoside synthase

Reaction: GDP (MNXM1103285) + H(+) (MNXM1) + a 2-O-(6-O-acyl-alpha-D-mannosyl)-6-O-(alpha-D-mannosyl)-1-phosphatidyl-1D-myo-inositol (MNXM743994) = GDP-alpha-D-mannose (MNXM1104188) + a 2-O-(6-O-acyl-alpha-D-mannosyl)-1-phosphatidyl-1D-myo-inositol (MNXM743993)
Mass and charge balanced.
Compounds:
- GDP (MNXM1103285; chebi:58189), C10H12N5O11P2, charge -3, SMILES NC1=NC2=C(N=CN2[C@@H]2O[C@H](COP(=O)([O-])OP(=O)([O-])[O-])[C@@H](O)[C@H]2O)C(=O)N1
- H(+) (MNXM1; mnx:PROTON), H, charge 1, SMILES [H+]
- a 2-O-(6-O-acyl-alpha-D-mannosyl)-6-O-(alpha-D-mannosyl)-1-phosphatidyl-1D-myo-inositol (MNXM743994; metacycM:Phosphatidyl-myo-inositol-Man-6-acyl-Man), C24H35O24P*3, charge -1, SMILES [*]C(=O)OC[C@H](COP(=O)([O-])O[C@@H]1[C@H](O[C@H]2O[C@H](COC([*])=O)[C@@H](O)[C@H](O)[C@@H]2O)[C@H](O)[C@@H](O)[C@H](O)[C@H]1O[C@H]1O[C@H](CO)[C@@H](O)[C@H](O)[C@@H]1O)OC([*])=O
- GDP-alpha-D-mannose (MNXM1104188; chebi:57527), C16H23N5O16P2, charge -2, SMILES NC1=NC2=C(N=CN2[C@@H]2O[C@H](COP(=O)([O-])OP(=O)([O-])O[C@H]3O[C@H](CO)[C@@H](O)[C@H](O)[C@@H]3O)[C@@H](O)[C@H]2O)C(=O)N1
- a 2-O-(6-O-acyl-alpha-D-mannosyl)-1-phosphatidyl-1D-myo-inositol (MNXM743993; metacycM:Phosphatidyl-myo-inositol-6-acyl-mannose), C18H25O19P*3, charge -1, SMILES [*]C(=O)OC[C@H](COP(=O)([O-])O[C@H]1[C@H](O)[C@@H](O)[C@H](O)[C@@H](O)[C@H]1O[C@H]1O[C@H](COC([*])=O)[C@@H](O)[C@H](O)[C@@H]1O)OC([*])=O
EC numbers: 2.4.1.346 (phosphatidyl-myo-inositol dimannoside synthase)

The same reaction in each source database:
- MetaCyc RXN-18610: GDP-alpha-D-mannose + a 2-O-(6-O-acyl-alpha-D-mannosyl)-1-phosphatidyl-1D-myo-inositol => a 2-O-(6-O-acyl-alpha-D-mannosyl)-6-O-(alpha-D-mannosyl)-1-phosphatidyl-1D-myo-inositol + GDP + H+
